Relations of Homo sapiens DDX60L in Comparative Toxicogenomics Database, through Pathway Commons
Pathway Commons computed the links between genes from records about chemicals. Many just mean that two genes share a chemical or a treatment in the cited papers.

DDX60L has its expression controlled by IFNA1 [PMID 20370541]; IFNA13 [PMID 20370541].
DDX60L has its state changed by AQP7 [PMID 11972053, 32406909]; AQP9 [PMID 11972053, 19341753, 32406909]; AS3MT [PMID 28537708, 32406909]; CTSL [PMID 23968587, 32406909]; GSTO1 [PMID 16930657, 32406909]; PNP [PMID 12928150, 19248796, 32406909]; SLCO1B1 [PMID 16479312, 32406909].
DDX60L is affected by 17beta-estradiol [PMID 21185374]; aflatoxin B1 [PMID 27153756, 30157460]; all-trans-retinoic acid [PMID 33167477]; aristolochic acid A [PMID 33212167]; arsenite(3-) [PMID 32406909]; benzo[a]pyrene [PMID 22316170]; bisphenol A [PMID 31601247]; cisplatin [PMID 27392435]; doxorubicin [PMID 29803840]; entinostat [PMID 27188386]; nickel atom [PMID 23195993]; nickel sulfate [PMID 22714537]; paracetamol [PMID 21420995]; potassium chromate [PMID 22714537]; ribonucleotide; silicon dioxide [PMID 25895662]; sodium dodecyl sulfate [PMID 31734321]; temozolomide [PMID 31758290]; valproic acid [PMID 29154799]; zidovudine [PMID 20370541].
DDX60L is in a complex with G3BP1.